Kinetic measurements of one enzymatic reaction
Pseudomonas alcaligenes: gentisate 1,2-dioxygenase (EC 1.13.11.4), xlnE (Q9S3U6). Source: Purification and characterization of gentisate 1,2-dioxygenases from Pseudomonas alcaligenes NCIB 9867 and Pseudomonas putida NCIB 9869 (PMID 10049846).
  forward direction; rate law Michaelis-Menten; pH 7.4, 23 °C; kcat/Km(2,5-Dihydroxybenzoate) 4.408e+05 ± 3e+04 M^-1 s^-1, Km(2,5-Dihydroxybenzoate) 9.2e-05 ± 5e-06 M, concentration(2,5-Dihydroxybenzoate) 2e-06 to 0.001 M, kcat 40.55 ± 0.65 s^-1, Vmax 0.0002633 mol s^-1 g^-1
Pseudomonas putida: gentisate 1,2-dioxygenase (EC 1.13.11.4), C3VEG4. Source: Purification and characterization of gentisate 1,2-dioxygenases from Pseudomonas alcaligenes NCIB 9867 and Pseudomonas putida NCIB 9869 (PMID 10049846).
  forward direction; rate law Michaelis-Menten; pH 7.4, 23 °C; Km(2,5-Dihydroxybenzoate) 0.000143 ± 7e-06 M, kcat/Km(2,5-Dihydroxybenzoate) 3.934e+05 ± 2e+04 M^-1 s^-1, concentration(2,5-Dihydroxybenzoate) 2e-06 to 0.001 M, Vmax 0.0006862 mol s^-1 g^-1, kcat 56.27 ± 0.6833 s^-1
Ralstonia sp.: gentisate 1,2-dioxygenase (EC 1.13.11.4).
  forward direction; recombinant; pH 7.4, 30 °C; specific enz. activity 4.2e-05 mol s^-1 g^-1, Km(2,5-Dihydroxybenzoate) 2.24e-05 M

Reaction: O2 + 2,5-Dihydroxybenzoate <-> 3-Maleylpyruvate (SABIO-RK)